ATP6V0D2: pathway-derived functional interactions
Reactome functional interaction network. Organism: Homo sapiens.

- ATP6V0D2 is acted on by [activation] CASTOR1, CASTOR2, FLCN, FNIP1, FNIP2, SAMTOR, SESN1, SESN2.
- ATP6V0D2 is functionally linked, without direction, to [activation, inhibition] DEPDC5, ITFG2, KICS2, KPTN, MIOS, NPRL2, NPRL3, SEC13, SEH1L, SZT2, WDR24, WDR59.
- ATP6V0D2 is functionally linked, without direction, to [same complex, shared input] ATP6AP1, MLST8, MTOR, RHEB, RPTOR, SLC38A9.
- ATP6V0D2 is functionally linked, without direction, to [same complex] ATP6V0A1, ATP6V0A2, ATP6V0A4, ATP6V0B, ATP6V0C, ATP6V0D1, ATP6V0E1, ATP6V0E2, ATP6V1A, ATP6V1B1, ATP6V1B2, ATP6V1C1, ATP6V1C2, ATP6V1D, ATP6V1E1, ATP6V1E2, ATP6V1F, ATP6V1G1, ATP6V1G2, ATP6V1G3, ATP6V1H, LAMTOR1, LAMTOR2, LAMTOR3, LAMTOR4, LAMTOR5, RRAGA, RRAGB, RRAGC, RRAGD, TCIRG1.
- ATP6V0D2 is inhibited by (-) [inhibition] SH3BP4.